One subsystem of Published model iCB925, a genome-scale metabolic model of an organism that the file does not name: 10 reactions and 9 genes.
The model file names no subsystems; reactions are grouped by the subsystem or pathway that their identifiers have in BiGG, VMH, KEGG or MetaCyc, so a group may be only a fragment of its pathway.

1. 6-phospho-beta-galactosidase
   h2o + lac6p <=> dgal6p + glc-D  (cytoplasm)
   Genes: Cbei_1477

2. Galactose-6-phosphate isomerase
   dgal6p <=> tag6p-D  (cytoplasm)
   Genes: Cbei_0407 or Cbei_0227

3. Epimelibiose galactohydrolase, EC 3.2.1.22
   epm + h2o <=> gal + man  (cytoplasm)
   Genes: Cbei_4359

4. 1 alpha D Galactosyl myo inositol galactohydrolase, EC 3.2.1.22
   1Dgali + h2o <=> gal + inost  (cytoplasm)
   Genes: Cbei_4359

5. GALK
   atp + gal => adp + gal1p + h  (cytoplasm)
   Genes: Cbei_4419

6. Galactose 1 phosphate uridylyltransferase, EC 2.7.7.10, 2.7.7.64
   gal1p + h + utp => ppi + udpgal  (cytoplasm)
   Genes: Cbei_4134 or Cbei_4421

7. Galactosylglycerol galactohydrolase, EC 3.2.1.22
   ggl + h2o <=> gal + glyc  (cytoplasm)
   Genes: Cbei_4359

8. Melibiitol galactohydrolase, EC 3.2.1.22
   h2o + melt <=> gal + sbt-D  (cytoplasm)
   Genes: Cbei_4359

9. GALU
   g1p + h + utp => ppi + udpg  (cytoplasm)
   Genes: Cbei_4618 or Cbei_1727

10. Raffinose galactohydrolase, EC 3.2.1, 3.2.1.22
   h2o + raffin => gal + sucr  (cytoplasm)
   Genes: Cbei_4359

Subsystem: Galactose metabolism